Regulator: PTGS1
Type: protein
Organism: Homo sapiens
Identifier: P23219
Protein name: Prostaglandin G/H synthase 1

Targets:
1. PTGS1 up-regulates the quantity of prostaglandin G2(1-) (small molecule) by chemical modification. PMID 7592599
2. PTGS1 up-regulates the quantity of prostaglandin H2(1-) (small molecule) by chemical modification. PMID 7592599